Imam2013 - Metabolic network in Rhodobacter sphaeroides (iRsp1140) (BioModels MODEL1304240000): Alternate Carbon Metabolism
Organism: Cereibacter sphaeroides
10 reactions and 6 genes.

1. (S,S)-tartrate hydro-lyase (oxaloacetate-forming)
   (S,S)-Tartaric acid => Oxaloacetate + H2O  (cytosol)
   Genes: RSP_3384

2. Sucrose glucosylmutase
   Sucrose <=> Palatinose  (cytosol)
   Genes: ?

3. acetyl-CoA:acetoin O-acetyltransferase
   Acetoin + CoA + NAD => Acetaldehyde + Acetyl-CoA + NADH + H  (cytosol)
   Genes: ?

4. D-Gluconate:NAD+ 5-oxidoreductase
   D-Gluconicacid + NADP <=> 5-Dehydro-D-gluconate + NADPH + H  (cytosol)
   Genes: RSP_7371

5. D-galactose:NADP+ 1-oxidoreductase
   D-Galactose + NADP <=> D-Galactonolactone + NADPH + H  (cytosol)
   Genes: RSP_0351

6. asparaginase/glutaminase/amidase
   L-Alaninamide + H2O => L-Alanine + NH3  (cytosol)
   Genes: RSP_3949

7. Pyruvate decarboxylase/branched-chain-2-oxoacid decarboxylase
   2-Oxopentanoicacid + H => Butanal + CO2  (cytosol)
   Genes: RSP_2637

8. asparaginase/glutaminase/amidase
   D-lactamide + H2O => (R)-Lactate + NH3  (cytosol)
   Genes: RSP_3949

9. asparaginase/glutaminase/amidase
   L-lactamide + H2O => (S)-Lactate + NH3  (cytosol)
   Genes: RSP_3949

10. Glycerol-2-phosphate phosphohydrolase
   Glycerol 2-phosphate + H2O => Glycerol + Orthophosphate + H  (cytosol)
   Genes: ?